Curated chemical-gene interactions, Comparative Toxicogenomics Database
Organism: Rattus norvegicus

The compound results in decreased expression of protein:
- Htr2a (PMID 1664741)

Interactions in context:
- the compound inhibits the reaction [CRF protein results in increased secretion of beta-Endorphin] (PMID 1480515)
- the compound inhibits the reaction [TRH protein modified form binds to TRHR protein] (PMID 2845442)

Compound: adinazolam (MeSH C039668)
